NFATC1: pathway-derived functional interactions
Reactome functional interaction network. Organism: Homo sapiens.

NFATC1 acts on [activation, same complex, shared input] BATF3, CREM, PPARG.
NFATC1 acts on [catalysis] ACTA1, ACTA2, ACTC1, ACTG2, ADSS1, ADSS2, EDN1, MYH1, MYH13, MYH2, MYH3, MYH4, MYH6, MYH7, MYH7B, MYH8.
NFATC1 acts on and is inhibited (-) by [activation, inhibition, same reaction] PRKCQ.
NFATC1 acts on and is inhibited (-) by [activation, inhibition] EGR2, EGR3, MAPK9, NR3C1, RNF128.
NFATC1 inhibits (-) [inhibition, same complex, same reaction, shared input] JUN.
NFATC1 inhibits (-) [inhibition, same complex, shared input] FOS.
NFATC1 inhibits (-) and is acted on by [activation, inhibition] E2F1.
NFATC1 is acted on by [activation, catalysis, same complex, shared input] PPP3CA, PPP3CB.
NFATC1 is acted on by [activation, catalysis] PPP3CC.
NFATC1 is acted on by [activation, same complex, same reaction, shared input] CALM3.
NFATC1 is acted on by [activation] CSNK2A1, GSK3B, KPNA2, KPNB1, NUP214, PIM1, PRKACA, PRKCZ, RAN, VAV2, XPO1.
NFATC1 is acted on by [catalysis, same complex, shared input] PPP3R1.
NFATC1 is acted on by [catalysis] PPP3R2.
NFATC1 is functionally linked, without direction, to [same complex, shared input] EGR1, EGR4, FOSL1, IRF4, JUNB, MAF, MAPK14, MAPK3, MAPK8, YWHAQ.
NFATC1 is functionally linked, without direction, to [same reaction] IFNA1, IFNA10, IFNA14, IFNA16, IFNA17, IFNA2, IFNA21, IFNA4, IFNA5, IFNA6, IFNA7, IFNA8, IFNAR1, IFNAR2, NFATC2, NFATC3, POU2F1, STAT4, TBX21.
NFATC1 is inhibited by (-) [inhibition] DAPP1, FKBP1A, PPIA.